an N-(fatty acyl)-L-serine + H2O = L-serine + a fatty acid
Rhea reaction RHEA:64120

Left side:
- an N-(fatty acyl)-L-serine [N-(fatty acyl)-L-serine(1−)]: CHEBI:149698; formula C4H5NO4R, charge -1; SMILES *C(=O)N[C@@H](CO)C(=O)[O-]
- H2O [water]: CHEBI:15377; formula H2O, charge 0; SMILES O
Right side:
- L-serine [L-serine zwitterion]: CHEBI:33384; formula C3H7NO3, charge 0; SMILES [NH3+][C@@H](CO)C(=O)[O-]
- a fatty acid [fatty acid anion]: CHEBI:28868; formula CO2R, charge -1; SMILES *C(=O)[O-]
Reaction SMILES (left to right): *C(=O)N[C@@H](CO)C(=O)[O-].[H]O[H]>>[NH3+][C@@H](CO)C(=O)[O-].*C(=O)[O-]
Status: approved, chemically balanced.
Gene Ontology function: GO:0004046 aminoacylase activity
Specific form of: an N-fatty-acyl-L-alpha-amino acid + H2O = an L-alpha-amino acid + a fatty acid (RHEA:52628)
General form of 2 reaction(s):
- N-(9Z-octadecenoyl)-L-serine + H2O = L-serine + (9Z)-octadecenoate (RHEA:51352)
- N-(5Z,8Z,11Z,14Z-eicosatetraenoyl)-L-serine + H2O = (5Z,8Z,11Z,14Z)-eicosatetraenoate + L-serine (RHEA:64116)

Literature: PMID:32271712
